T-cell, immune regulator 1, ATPase, H+ transporting, lysosomal V0 subunit A3 (gene TCIRG1, UniProt Q1RMS1, BMDBP01972)

Organism: Bos taurus
Type: enzyme
General function: Energy production and conversion
Specific function: Essential component of the vacuolar proton pump (V-ATPase), a multimeric enzyme that catalyzes the translocation of protons across the membranes. Required for assembly and activity of the V-ATPase.

Associated metabolites:
Hydrogen